Organism: Homo sapiens
Source: PhosphoSitePlus regulatory sites

Modified sites with a known effect (3):
- K105 acetylation: IFLGGVDkRTQFWLY | function: protein degradation; phosphorylation | note: reciprocal regulation of T107, K105 | PMID 32194820
- T107 phosphorylation: LGGVDKRtQFWLYFA | function: protein stabilization; acetylation | process: apoptosis, inhibited | note: reciprocal regulation of T107, K105 | PMID 32194820
- Y195 phosphorylation: RAAYFGIyDTAKGML | domain Mito_carr; TM | function: molecular association, regulation | protein binding: NCK2 (effect not reported) | PMID 23322602

Protein: SLC25A5 (solute carrier family 25 member 5)
Protein type: Membrane protein, integral; Membrane protein, multi-pass; Mitochondrial; Transporter; Transporter, SLC family
UniProt: P05141
